Illustration of the Toll-like receptor signaling and apoptosis pathways in M
Hypoxia in the Blue Mussel Mytilus chilensis Induces a Transcriptome Shift Associated with Endoplasmic Reticulum Stress, Metabolism, and Immune Response. Milton Montúfar-Romero, et al. Genes (Basel). 2024 Jun;15(6). PMC11203016, F10

Illustration of the Toll-like receptor signaling and apoptosis pathways in M. chilensis gills under hypoxia conditions. (A) Toll-like receptor is an inducible transcription factor that inactivates JUN, thereby regulating the hypoxia process. (B) Heatmap and hierarchical clustering show JUN downregulated under hypoxic conditions and upregulated under reoxygenation. (C) In the intrinsic apoptotic pathway, cellular stress leads to Bak oligomerization, which permeates the mitochondrial outer membrane, releasing apoptogenic factors, including cytochrome c. In the cytosol, cytochrome c activates caspase 9, which cleaves and activates executioner caspases, such as caspase 6 and 7. In the extrinsic apoptotic pathway, ligating death receptors lead to the recruitment of adaptor proteins and subsequent activation of caspase 8, which activates executioner caspases. In addition, activation of apoptosis by the extrinsic pathway was mediated by TNF-α. (D) Heatmap and hierarchical clustering show genes regulated under hypoxia conditions and reoxygenation in the apoptosis pathway

Candidate Homo sapiens genes, from OCR of the figure and alias matching: TOLLIP, TIRAP, CD14, 100187907, CP, POR, TRA, CAD, CAPS, STAC, ATM
